A logical model

- Phosphorylated RAC1: symbol RAC1p1; levels 0-1. Reviews: Tybulewicz, Current Opinion in Immunology, 2005 (doi:10.1016/j.coi.2005.04.003): Review on VAV proteins. Smith-Garvin, Annual Review of Immunology, 2009 (doi:10.1146/annurev.immunol.021908.132706): TCR signaling and activation. Gu, Immunological Reviews, 2009 (doi:10.1111/j.1600-065X.2008.00751.x): Review on Abl. Brownlie, Nature Reviews. Immunology, 2013 (doi:10.1038/nri3403): Review on TCR signaling. Matalon, Immunological Reviews, 2013 (doi:10.1111/imr.12112): Actin remodeling Papers: Kaga, Journal of Immunology, 1998: Rac1 in the rearrangement of Cytoskeleton. - In mouse T cell li
- Phosphorylated RAC1: symbol RAC1p2; levels 0-1. Reviews: Brownlie, Nature Reviews. Immunology, 2013 (doi:10.1038/nri3403): Review on TCR signaling. Smith-Garvin, Annual Review of Immunology, 2009 (doi:10.1146/annurev.immunol.021908.132706): TCR signaling and activation. Papers: Tartare-Deckert, Journal of Biological Chemistry, 2001 (doi:10.1074/jbc.M010588200): Vav2 and Vav1 activate c-Fos Serum Response Element. - In Simian virus 40 T antigen-transfected human leukemic Jurkat T cells (Jurkat-TAg) and Jurkat clone JE6.1. Charvet, The Journal of Biological Chemistry, 2002 (doi:10.1074/jbc.M111627200): VAV1 and VAV2 mediate SRF activation and
- p21-RAC1 or TC25: symbol RAC1; levels 0-1. HGNC:9801 Reviews: Smith-Garvin, Annual Review of Immunology, 2009 (doi:10.1146/annurev.immunol.021908.132706): TCR signaling and activation. Brownlie, Nature Reviews. Immunology, 2013 (doi:10.1038/nri3403): Review on TCR signaling. Papers: Kaga, Journal of Immunology, 1998 (PMID:9551951): Rac1 in the rearrangement of Cytoskeleton. - In mouse T cell line EL4. Salojin, Journal of Immunology, 1999 (PMID: 10395678): TCR and CD28 are coupled through Zap70 to the activation of Vav-Rac1-p38 pathway. - In Lck-negative JCaM1.6 cells, the human Jurkat cell line E6.1, P116 ZAP-70-deficient cell line (a
- RAF1: levels 0-1. HGNC:9829 Reviews: Smith-Garvin, Annual Review of Immunology, 2009 (doi:10.1146/annurev.immunol.021908.132706): TCR signaling and activation. Kannan, The International Journal of Biochemistry and Cell Biology, 2012 (doi:10.1016/j.biocel.2012.08.023): TCR signaling review. Papers: Reynolds, The Journal of Biological chemistry, 2004 (doi:10.1074/jbc.M400257200): Vav1 functions in TCR signaling. - In mouse thymocites
- p21Ras: symbol HRAS; levels 0-1. HGNC:5173 Reviews: Saibil, Current Opinion in Immunology, 2007 (doi:10.1016/j.coi.2007.08.005): Anergy and Cell Cycle. Smith-Garvin, Annual Review of Immunology, 2009 (doi:10.1146/annurev.immunol.021908.132706): TCR signaling and activation. Stone, Genes and Cancer, 2011 (doi:10.1177/1947601911408082): RASGRP1 activation. Kannan, The International Journal of Biochemistry and Cell Biology, 2012 (doi:10.1016/j.biocel.2012.08.023): TCR signaling review. Bartelt, Wiley interdisciplinary reviews. Systems biology and medicine, 2013 (doi:10.1002/wsbm.1194): LAT integrate signals from TCR. Jun, Fronti
- RASGRP: symbol RASGRP1; levels 0-1. HGNC:9878 Reviews: Ebinu. Science, 1998 (doi:10.1126/science.280.5366.1082): RASGRP1 activation. Stone, Genes and Cancer, 2011 (doi:10.1177/1947601911408082): RASGRP1 activation. Smith-Garvin, Annual Review of Immunology, 2009 (doi:10.1146/annurev.immunol.021908.132706): TCR signaling and activation. Kannan, The International Journal of Biochemistry and Cell Biology, 2012 (10.1016/j.biocel.2012.08.023): TCR signaling review. Bartelt, Wiley interdisciplinary reviews. Systems biology and medicine, 2013 (doi:10.1002/wsbm.1194): LAT integrate signals from TCR. Jun, Frontiers in Immunology, 2013 (d
- RLK: symbol TXK; levels 0-1. HGNC:12434 Reviews: Schaefer, Current Opinion In Immunology, 2000 (doi:10.1016/S0952-7915(00)00088-1): Lck phosphorylates Itk and Rlk, and they phosphorylate and activates PLCg. Itk requires PIP3. ZAP70 indirectly mediates Itk phosphorylation. Rlk phosphorylates SLP76. Kane, Current Opinion in Immunology (doi:10.1016/S0952-7915(00)00083-2): TCR signaling review. August, The Journal of Biochemistry And Celullar Biology, 2002 (doi:10.1016/S1357-2725(02)00068-7): Lck phosphorylates and activates ZAP70, Itk and Rlk. Zap70 phosphorylates LAT and SLP76. Itk and Rlk phosphorylate PLCg. Berg, Annual R
- RSK1: symbol RPS6KA1; levels 0-1. HGNC:10430 Reviews: Mayr, Nature Reviews. Molecular Cell Biology, 2001 (doi:10.1038/35085068): Review on CREB. Papers: Yu, The Journal of Immunology, 2001 (doi:10.4049/jimmunol.166.1.284): CREB activation by TCR/CD28 signals. - In EL4 T lymphoma cells. Appleman, Journal of Immunology, 2002, (doi:10.4049/jimmunol.168.6.2729): CD28 and TCR signals mediate PI3K activation and Cell Cycle progression. Inferred. - In human peripheral T cells.
- CRBM, 3BP2: symbol SH3BP2; levels 0-1. HGNC:10825 Papers: Deckert, Immunity, 1998 (doi:10.1016/S1074-7613(00)80657-3): 3BP2 functions. - In Jurkat-TAg cells, Wild-type Jurkat (clone E6.1), CEM, HUT-78, Raji, U937, Jurkat cells lacking Zap-70 (P116), murine CD4+ DBHy3 and CD8+ B3Z T cell hybridomas. Charvet, The Journal of Biological Chemistry, 2002 (doi:10.1074/jbc.M111627200): Vav activates SFR through MEK kinase. - In Jurkat T cells (clone JE6.1) and simian virus 40 T antigen-transfected human leukemic Jurkat T cells (Jurkat-TAg). Foucault, BLOOD,2005 (doi:10.1182/blood-2003-08-2965):3BP2 intracts with Vav and regulates NFAT acti
- WASF2: symbol WAVE; levels 0-1. HGNC:12733 Reviews: Gu, Immunological Reviews, 2009 (doi:10.1111/j.1600-065X.2008.00751.x): Review on Abl. Smith-Garvin, Annual Review of Immunology, 2009 (doi:10.1146/annurev.immunol.021908.132706): TCR signaling and activation. Matalon, Immunological Reviews, 2013 (doi:10.1111/imr.12112): Actin remodeling Papers: Charvet, The Journal of Biological Chemistry, 2002 (doi:10.1074/jbc.M111627200): VAV1 and VAV2 mediate SRF activation and c-FOS expresion through RAC1/CDC42 pathways. - In Jurkat T cells (clone JE6.1), and simian virus 40 T antigen-transfected human leukemic Jurkat T cells (Jurkat-T
- PIK3CD: P110d: symbol PI3K; levels 0-1. HGNC:8975 Reviews: Vanhaesebroeck, the Biochemical Journal, 2000 (doi:10.1042/0264-6021:3460561): PI3K, PDK, and Akt activation. Bauer, Molecular Immunology, 2002 (doi:10.1016/S0161-5890(02)00011-1): PKC and Akt are partners in TCR/CD28 signaling. Okkenhaug, Biochemical Society Transactions, 2004: PI3K role in T cell activation. Huang, Journal Of Biological Chemistry, 2004 (doi:10.1074/jbc.R400012200): Review on TCR signaling. Schulze-Luehrmann, Immunity, 2006 (doi:10.1016/j.immuni.2006.10.010): TCR signaling to NFkB. Saibil, Current Opinion in Immunology, 2007 (doi:10.1016/j.coi.2007.08.005):
- p105: symbol NFKB1; levels 0-1. HGNC:7794 Reviews: Gantke, Immunological Reviews, 2012 (DOI:10.1111/j.1600-065X.2012.01104.x): IKK inhibits p105 which inhibits Tpl-2. Vallabhapurapu, Annual Review of Immunology, 2009 (DOI:10.1146/annurev.immunol.021908.132641): P105 functions as an IkB.
- WASp: symbol WAS; levels 0-1. HGNC:12731 Reviews: Tybulewicz, Current Opinion in Immunology, 2005 (doi:10.1016/j.coi.2005.04.003): Review on VAV proteins. Gu, Immunological Reviews, 2009 (doi:10.1111/j.1600-065X.2008.00751.x): Review on Abl. Smith-Garvin, Annual Review of Immunology, 2009 (doi:10.1146/annurev.immunol.021908.132706): TCR signaling and activation. Bartelt, Wiley interdisciplinary reviews. Systems biology and medicine, 2013 (doi:10.1002/wsbm.1194): LAT integrate signals from TCR. Matalon, Immunological Reviews, 2013 (doi:10.1111/imr.12112): Actin remodeling Papers. Kim, Nature, 2000 (doi:10.1038/35004513): Re
- HS1: symbol HCLS1; levels 0-1. HGNC:4844 Reviews: Gu, Immunological Reviews, 2009 (doi:10.1111/j.1600-065X.2008.00751.x): Review on Abl. Smith-Garvin, Annual Review of Immunology, 2009 (doi:10.1146/annurev.immunol.021908.132706): TCR signaling and activation. Papers: Gomez, Immunity, 2006, (doi:10.1016/j.immuni.2006.03.022): HS1 regulates actin remodeling. - In Jurkat T cells, pri-mary human CD4+ T cells, and murine DO11.10 TCR Tg T cells. Huang, BLOOD, 2008 (doi:10.1182/blood-2007-10-118232): Abl role in actin remodeling. - In Jurkat T cells and mouse primary CD4 T cells.
- ARP2/3 or ACTR2/3: symbol ARP; levels 0-1. HGNC:169 HGNC:170 Reviews: Tybulewicz, Current Opinion in Immunology, 2005 (doi:10.1016/j.coi.2005.04.003): Review on VAV proteins. Smith-Garvin, Annual Review of Immunology, 2009 (doi:10.1146/annurev.immunol.021908.132706): TCR signaling and activation. Gu, Immunological Reviews, 2009 (doi:10.1111/j.1600-065X.2008.00751.x): Review on Abl. Matalon, Immunological Reviews, 2013 (doi:10.1111/imr.12112): Actin remodeling Papers: Kim, Nature, 2000 (doi:10.1038/35004513): Regulations of WASp activation. - Purified recombinant proteins. Labno, Current Biology, 2003 (doi:10.1016/j.cub.2003.08.005): It
- MTORC1/2 or FRAP: symbol mTOR; levels 0-1. HGNC=3942 Reviews: Kannan, The International Journal of Biochemistry and Cell Biology, 2012 (doi: 10.1016/j.biocel.2012.08.023): TCR signaling review. Waickman, Immunological Reviews, 2012 (doi:10.1111/j.1600-065X.2012.01152.x): mTOR/Akt pathway. Hemmings, Cold Spring Harbor Perspectives in Biology, 2012 (doi:10.1101/cshperspect.a011189): PI3K pathway. Gamper, Frontiers in Immunology, 2012 (doi:10.3389/fimmu.2012.00312): PI3K, mTOR-dependent and -independent pathways. Chen, Nature Reviews. Immunology, 2013 (doi:10.1038/nri3405): Co-signaling receptors. Okkenhaug, Annual Reviews. Immunology, 20
- MAP3K8: levels 0-1. HGNC:6860 Reviews: Vanhaesebroeck, the Biochemical Journal, 2000 (doi:10.1042/0264-6021:3460561): PI3K, PDK, and Akt activation. Schulze-Luehrmann, Immunity, 2006 (doi:10.1016/j.immuni.2006.10.010): TCR signaling to NFkB. Symons, TRENDs in Immunology, 2006 (DOI:10.1016/j.it.2005.11.007): MAPKs in Immunity. Papers: Kane, Molecular and Cellular Biology, 2002 (DOI:10.1128/MCB.22.16.5962): Akt phosphorylates cot (MAP3K8) and activates NF-kB pathway. - In Jurkat T cells and 293 T cells.
- Kinases: levels 0-1. Several proteins Reviews: Holmberg, Trends in Biochemical Sciences, 2002 (doi:10.1016/S0968-0004(02)02207-7): NFAT inactivation by pshosphorylation.

Logical rules
- CD4: otherwise 1
- PTPRC: otherwise 1
- CD6: otherwise 1
- TCR with phosphorylated ITAMs: level 1 if TCR = 1 and LCK = 0 and FYN = 1 and CCBLp = 0 and PTPN22 = 0 or TCR = 1 and LCK = 1 and FYN = 0 and CCBLp = 0 and PTPN22 = 0 or TCR = 1 and LCK = 1 and FYN = 1; otherwise 0
   inputs: TCR complex (activates), LCK (activates), FYN (activates), Activated CCBL (inhibits), LYP or PEP (inhibits)
- CD28 with phosphorylated ITAMs: level 1 if CD28 = 1 and LCK = 0 and FYN = 1 or CD28 = 1 and LCK = 1; otherwise 0
   inputs: CD28 (activates), LCK (activates), FYN (activates)
- Tp120: level 1 if CD6 = 1 and ZAP70 = 1; otherwise 0
   inputs: CD6 (activates), STD (activates)
- LCK reservoir: level 1 if CD45 = 0 and LCKr = 1 or CD45 = 1; otherwise 0
   inputs: PTPRC (activates), LCK reservoir (activates)
- LCK: level 1 if TCR = 1 and CD4 = 1 and LCKr = 1; otherwise 0
   inputs: TCR complex (activates), CD4 (activates), LCK reservoir (activates)
- FYN: level 1 if TCR = 1 and LCK = 1 and PTPN6 = 0; otherwise 0
   inputs: TCR complex (activates), LCK (activates), Shp-1 (inhibits)
- c-FOS: level 1 if ERK = 1 and SRF = 1; otherwise 0
   inputs: ERK1/2 or MAPK1/3 (activates), SRF (activates)
- c-JUN: level 1 if JNK = 1 and GSK3b = 0; otherwise 0
   inputs: JNK1/2 or MAPK8/9 (activates), GSK3b (inhibits)
- ERK1/2 or MAPK1/3: level 1 if MAP2K1 = 0 and MAP3K8 = 1 or MAP2K1 = 1; otherwise 0
   inputs: MAP2K1/2 or MEK1/2 (activates), MAP3K8 (activates)
- JNK1/2 or MAPK8/9: level 1 if MAP3K1 = 0 and MAP2K4 = 1 and DUSP = 0 or MAP3K1 = 1 and MAP2K4 = 0 and DUSP = 0 or MAP3K1 = 1 and MAP2K4 = 1; otherwise 0
   inputs: MEKK1 (activates), JNKK1 or MEK4 or MKK4 (activates), DUSP14, DUSP16 (inhibits)
- MAPK14: level 1 if ZAP70 = 0 and MAP3K1 = 0 and RAC1p1 = 1 or ZAP70 = 0 and MAP3K1 = 1 or ZAP70 = 1 and GADD45A = 0 or ZAP70 = 1 and GADD45A = 1 and MAP3K1 = 0 and RAC1p1 = 1 or ZAP70 = 1 and GADD45A = 1 and MAP3K1 = 1; otherwise 0
   inputs: STD (activates), GADD45A (inhibits), MEKK1 (activates), Phosphorylated RAC1 (RAC1p1) (activates)
- P65/p50 dimer: level 1 if NFKBIA = 0 and IKBKB = 0 and Akt = 0 and Camk4 = 1 and NFKB1 = 0 or NFKBIA = 0 and IKBKB = 0 and Akt = 1 and NFKB1 = 0 or NFKBIA = 0 and IKBKB = 1 and NFKB1 = 0; otherwise 0
   inputs: IkBa (inhibits), CHUK_IKBKB (activates), Akt1/2 (activates), CAM kinase IV (activates), p105 (inhibits)
- cJUN/cFOS: level 1 if FOS = 1 and JUN = 1; otherwise 0
   inputs: c-FOS (activates), c-JUN (activates)
- NFAT1_NFAT2: level 1 if PPP3C = 1 and Kinases = 0; otherwise 0
   inputs: PPP3CA/B or CALNA (activates), Kinases (inhibits)
- CREB1: level 1 if Camk2 = 0 and Camk4 = 0 and RPS6KA1 = 1 or Camk2 = 0 and Camk4 = 1 or Camk2 = 1; otherwise 0
   inputs: Camk2a/b or CAMKA/B (activates), CAM kinase IV (activates), RSK1 (activates)
- beta-catenin: level 1 if GSK3b = 0; otherwise 0
   inputs: GSK3b (inhibits)
- SRF: level 1 if ERK = 0 and CDC42 = 0 and RAC1p2 = 1 or ERK = 0 and CDC42 = 1 or ERK = 1; otherwise 0
   inputs: ERK1/2 or MAPK1/3 (activates), G25K (activates), Phosphorylated RAC1 (RAC1p2) (activates)
- Remodeling of actin cytoskeleton.: level 1 if ARP = 1; otherwise 0
   inputs: ARP2/3 or ACTR2/3 (activates)
- PICytokines: level 1 if NFkB = 1 and AP1 = 1 and NFAT = 1; otherwise 0
   inputs: P65/p50 dimer (activates), cJUN/cFOS (activates), NFAT1_NFAT2 (activates)
- AICytokines: level 1 if AP1 = 1 and NFAT = 1 and CREB1 = 1; otherwise 0
   inputs: cJUN/cFOS (activates), NFAT1_NFAT2 (activates), CREB1 (activates)
- Cell Cycle Progression: level 1 if NFkB = 1 and AP1 = 1 and NFAT = 1 and CREB1 = 1 and SRF = 1 and CDKN1B = 0 and CDKN1A = 0; otherwise 0
   inputs: P65/p50 dimer (activates), cJUN/cFOS (activates), NFAT1_NFAT2 (activates), CREB1 (activates), SRF (activates), P27K (inhibits), P21C (inhibits)
- Survival: level 1 if NFkB = 1 and AP1 = 1 and NFAT = 1 and CREB1 = 1 and Foxo1 = 0 and Bclxl = 1; otherwise 0
   inputs: P65/p50 dimer (activates), cJUN/cFOS (activates), NFAT1_NFAT2 (activates), CREB1 (activates), FKHR (inhibits), BCL2L1 (activates)
- Anergy: level 1 if AP1 = 0 and NFAT = 1; otherwise 0
   inputs: cJUN/cFOS (inhibits), NFAT1_NFAT2 (activates)
- ABL: level 1 if LCK = 0 and FYN = 1 or LCK = 1; otherwise 0
   inputs: LCK (activates), FYN (activates)
- STD: level 1 if TCRp = 1 and LCK = 0 and FYN = 0 and ABL1 = 1 or TCRp = 1 and LCK = 0 and FYN = 1 or TCRp = 1 and LCK = 1; otherwise 0
   inputs: TCR with phosphorylated ITAMs (activates), LCK (activates), FYN (activates), ABL (activates)
- LAT: level 1 if LCK = 0 and ZAP70 = 1 or LCK = 1; otherwise 0
   inputs: LCK (activates), STD (activates)
- SLP-76: level 1 if CD6p = 0 and ZAP70 = 1 and LAT = 1 and GRAP2 = 0 and PTPN6 = 0 or CD6p = 0 and ZAP70 = 1 and LAT = 1 and GRAP2 = 1 and VAV1 = 0 and PTPN6 = 0 or CD6p = 0 and ZAP70 = 1 and LAT = 1 and GRAP2 = 1 and VAV1 = 1 or CD6p = 1 and ZAP70 = 1 and GRAP2 = 0 and PTPN6 = 0 or CD6p = 1 and ZAP70 = 1 and GRAP2 = 1 and VAV1 = 0 and PTPN6 = 0 or CD6p = 1 and ZAP70 = 1 and GRAP2 = 1 and VAV1 = 1; otherwise 0
   inputs: Tp120 (activates), STD (activates), LAT (activates), GADS (activates), VAV1 (activates), Shp-1 (inhibits)
- CSK: level 1 if PTPN11 = 0 and PAG1 = 1; otherwise 0
   inputs: SHP2 (inhibits), CBP (activates)
- DAG: level 1 if PLCg = 1; otherwise 0
   inputs: PLC gamma 1 (activates)
- DGKz_DGKa: level 1 if RASGRP1 = 1; otherwise 0
   inputs: RASGRP (activates)
- Glk: level 1 if LCK = 1 and PDPK1 = 1; otherwise 0
   inputs: LCK (activates), PDK1 (activates)
- PRKCQ: level 1 if LCK = 0 and DAG = 1 and MAP4K3 = 0 and VAV1 = 1 and PDPK1 = 0 and Akt = 1 or LCK = 0 and DAG = 1 and MAP4K3 = 0 and VAV1 = 1 and PDPK1 = 1 or LCK = 0 and DAG = 1 and MAP4K3 = 1 and VAV1 = 1 or LCK = 1 and DAG = 1 and VAV1 = 1; otherwise 0
   inputs: LCK (activates), DAG (activates), Glk (activates), VAV1 (activates), PDK1 (activates), Akt1/2 (activates)
- KIAA0571: level 1 if ZAP70 = 1 and LAT = 1 and GRAP2 = 1 and GRB2 = 1; otherwise 0
   inputs: STD (activates), LAT (activates), GADS (activates), ASH (activates)
- GADS: level 1 if LAT = 1; otherwise 0
   inputs: LAT (activates)
- GAP: otherwise 1
- VAV1: level 1 if ZAP70 = 1 and PIP3 = 1 and SH3BP2 = 1; otherwise 0
   inputs: STD (activates), Phosphatidylinositol 3-phosphate (activates), CRBM, 3BP2 (activates)
- VAV2: level 1 if PIP3 = 1 and SH3BP2 = 1; otherwise 0
   inputs: Phosphatidylinositol 3-phosphate (activates), CRBM, 3BP2 (activates)
- ASH: level 1 if CD28p = 0 and LAT = 1 or CD28p = 1; otherwise 0
   inputs: CD28 with phosphorylated ITAMs (activates), LAT (activates)
- SOS1: level 1 if GRB2 = 1; otherwise 0
   inputs: ASH (activates)
- GSK3b: level 1 if Akt = 0; otherwise 0
   inputs: Akt1/2 (inhibits)
- HPK1: level 1 if LAT = 1; otherwise 0
   inputs: LAT (activates)
- GADD45A: otherwise 1
- IkBa: level 1 if IKBKB = 0; otherwise 0
   inputs: CHUK_IKBKB (inhibits)
- CHUK_IKBKB: level 1 if PKCtheta = 0 and IKBKG = 1 and TNFAIP3 = 0 and Camk2 = 0 and MAP3K8 = 1 or PKCtheta = 0 and IKBKG = 1 and TNFAIP3 = 0 and Camk2 = 1 or PKCtheta = 1 and IKBKG = 1 and TNFAIP3 = 0 or PKCtheta = 1 and IKBKG = 1 and TNFAIP3 = 1 and Camk2 = 1 and MAP3K8 = 1; otherwise 0
   inputs: PRKCQ (activates), NEMO (activates), A20 (inhibits), Camk2a/b or CAMKA/B (activates), MAP3K8 (activates)
- NEMO: level 1 if CARD11a = 1; otherwise 0
   inputs: CARD11a (activates)
- IP3: level 1 if PLCg = 1; otherwise 0
   inputs: PLC gamma 1 (activates)
- LYK: level 1 if LCK = 1 and ZAP70 = 1 and LCP2 = 1 and PIP3 = 1; otherwise 0
   inputs: LCK (activates), STD (activates), SLP-76 (activates), Phosphatidylinositol 3-phosphate (activates)
- Malt1: otherwise 1
- MAP2K1/2 or MEK1/2: level 1 if MAP3K1 = 0 and CDC42 = 0 and RAC1p2 = 0 and RAF1 = 1 or MAP3K1 = 0 and CDC42 = 0 and RAC1p2 = 1 or MAP3K1 = 0 and CDC42 = 1 or MAP3K1 = 1; otherwise 0
   inputs: MEKK1 (activates), G25K (activates), Phosphorylated RAC1 (RAC1p2) (activates), RAF1 (activates)
- MEKK1: level 1 if MAP4K1 = 0 and CDC42 = 0 and RAC1p2 = 1 or MAP4K1 = 0 and CDC42 = 1 or MAP4K1 = 1; otherwise 0
   inputs: HPK1 (activates), G25K (activates), Phosphorylated RAC1 (RAC1p2) (activates)
- JNKK1 or MEK4 or MKK4: level 1 if MAP3K1 = 0 and MAP3K11 = 1 or MAP3K1 = 1; otherwise 0
   inputs: MEKK1 (activates), MEKK11 or MLK3 (activates)
- MEKK11 or MLK3: level 1 if MAP4K1 = 0 and RAC1p1 = 1 or MAP4K1 = 1; otherwise 0
   inputs: HPK1 (activates), Phosphorylated RAC1 (RAC1p1) (activates)
- PDK1: level 1 if PIP3 = 1; otherwise 0
   inputs: Phosphatidylinositol 3-phosphate (activates)
- p85a: level 1 if CD28p = 1 and LCP2 = 1; otherwise 0
   inputs: CD28 with phosphorylated ITAMs (activates), SLP-76 (activates)
- Phosphatidylinositol 3-phosphate: level 1 if PTEN = 0 and INPP5D = 0 and PI3K = 1; otherwise 0
   inputs: TEP1 (inhibits), SHIP1 (inhibits), PIK3CD: P110d (activates)
- Akt1/2: level 1 if PDPK1 = 0 and PIP3 = 1 and mTOR = 1 or PDPK1 = 1 and PIP3 = 1; otherwise 0
   inputs: PDK1 (activates), Phosphatidylinositol 3-phosphate (activates), MTORC1/2 or FRAP (activates)
- PLC gamma 1: level 1 if ZAP70 = 0 and LAT = 1 and LCP2 = 1 and ITK = 0 and TXK = 1 or ZAP70 = 0 and LAT = 1 and LCP2 = 1 and ITK = 1 or ZAP70 = 1 and LAT = 1 and LCP2 = 1; otherwise 0
   inputs: STD (activates), LAT (activates), SLP-76 (activates), LYK (activates), RLK (activates)
- Cyc1: level 1 if GSK3b = 0; otherwise 0
   inputs: GSK3b (inhibits)
- FKHR: level 1 if Akt = 0; otherwise 0
   inputs: Akt1/2 (inhibits)
- P27K: level 1 if Foxo1 = 1; otherwise 0
   inputs: FKHR (activates)
- P21C: level 1 if Akt = 0; otherwise 0
   inputs: Akt1/2 (inhibits)
- BCL2L1: level 1 if NFkB = 1 and BAD = 0; otherwise 0
   inputs: P65/p50 dimer (activates), BCL2L8 (inhibits)
- Rheb2: level 1 if PDPK1 = 0 and Akt = 1 or PDPK1 = 1; otherwise 0
   inputs: PDK1 (activates), Akt1/2 (activates)
- RNF56: level 1 if LCK = 0 and PKCtheta = 0; otherwise 0
   inputs: LCK (inhibits), PRKCQ (inhibits)
- Activated CCBL: level 1 if FYN = 1 and CCBL = 1; otherwise 0
   inputs: FYN (activates), CBL (activates)
- CBL: otherwise 1
- G25K: level 1 if VAV1 = 1; otherwise 0
   inputs: VAV1 (activates)
- TEP1: level 1 if LCK = 0 and Foxo1 = 1; otherwise 0
   inputs: LCK (inhibits), FKHR (activates)
- SHIP1: level 1 if LCK = 0; otherwise 0
   inputs: LCK (inhibits)
- Shp-1: level 1 if LCK = 0 and FYN = 1 and ERK = 0 or LCK = 1 and ERK = 0; otherwise 0
   inputs: LCK (activates), FYN (activates), ERK1/2 or MAPK1/3 (inhibits)
- SHP2: level 1 if GAB2 = 1; otherwise 0
   inputs: KIAA0571 (activates)
- LYP or PEP: otherwise 1
- A20: level 1 if NFkB = 1; otherwise 0
   inputs: P65/p50 dimer (activates)
- DUSP14, DUSP16: level 1 if AP1 = 1; otherwise 0
   inputs: cJUN/cFOS (activates)
- CBP: level 1 if TCR = 0 and FYN = 1; otherwise 0
   inputs: TCR complex (inhibits), FYN (activates)
- PPP3CA/B or CALNA: level 1 if RCAN1 = 0 and CALM1 = 1 and Akap5 = 0 and Cabin1 = 0; otherwise 0
   inputs: ADAPT78 or calcipressin (inhibits), Calmodulin 1 (activates), Akap79 (inhibits), Cabin1 (inhibits)
- ADAPT78 or calcipressin: otherwise 0
- Calmodulin 1: level 1 if Ca = 1; otherwise 0
   inputs: Ca (activates)
- Camk2a/b or CAMKA/B: level 1 if CALM1 = 1; otherwise 0
   inputs: Calmodulin 1 (activates)
- CAM kinase IV: level 1 if CALM1 = 1; otherwise 0
   inputs: Calmodulin 1 (activates)
- CARD11a: level 1 if Malt1 = 1 and CARD11 = 1 and Bcl10 = 1; otherwise 0
   inputs: Malt1 (activates), CARMA1 (activates), CIPER (activates)
- CARMA1: level 1 if PKCtheta = 1; otherwise 0
   inputs: PRKCQ (activates)
- Akap79: otherwise 0
- BCL2L8: level 1 if Akt = 0; otherwise 0
   inputs: Akt1/2 (inhibits)
- CIPER: otherwise 1
- Ca: level 1 if IP3 = 1; otherwise 0
   inputs: IP3 (activates)
- Cabin1: level 1 if Camk4 = 0; otherwise 0
   inputs: CAM kinase IV (inhibits)
- Phosphorylated RAC1 (RAC1p1): level 1 if VAV1 = 1 and RAC1 = 1; otherwise 0
   inputs: VAV1 (activates), p21-RAC1 or TC25 (activates)
- Phosphorylated RAC1 (RAC1p2): level 1 if VAV2 = 1 and RAC1 = 1; otherwise 0
   inputs: VAV2 (activates), p21-RAC1 or TC25 (activates)
- p21-RAC1 or TC25: otherwise 1
- RAF1: level 1 if HRAS = 1; otherwise 0
   inputs: p21Ras (activates)
- p21Ras: level 1 if RASA1 = 0 and SOS = 0 and RASGRP1 = 1 or RASA1 = 0 and SOS = 1 or RASA1 = 1 and SOS = 1 and RASGRP1 = 1; otherwise 0
   inputs: GAP (inhibits), SOS1 (activates), RASGRP (activates)
- RASGRP: level 1 if DAG = 1 and PKCtheta = 1 and Ca = 1; otherwise 0
   inputs: DAG (activates), PRKCQ (activates), Ca (activates)
- RLK: level 1 if LCK = 1; otherwise 0
   inputs: LCK (activates)
- RSK1: level 1 if ERK = 1; otherwise 0
   inputs: ERK1/2 or MAPK1/3 (activates)
- CRBM, 3BP2: level 1 if ZAP70 = 1 and LAT = 1; otherwise 0
   inputs: STD (activates), LAT (activates)
- WASF2: level 1 if ABL1 = 1 and RAC1p1 = 1; otherwise 0
   inputs: ABL (activates), Phosphorylated RAC1 (RAC1p1) (activates)
- PIK3CD: P110d: level 1 if PIK3R1 = 1; otherwise 0
   inputs: p85a (activates)
- p105: level 1 if MAP3K8 = 0; otherwise 0
   inputs: MAP3K8 (inhibits)
- WASp: level 1 if CDC42 = 1; otherwise 0
   inputs: G25K (activates)
- HS1: level 1 if ABL1 = 1 and ITK = 1; otherwise 0
   inputs: ABL (activates), LYK (activates)
- ARP2/3 or ACTR2/3: level 1 if WAVE = 0 and WAS = 1 and HCLS1 = 1 or WAVE = 1 and HCLS1 = 1; otherwise 0
   inputs: WASF2 (activates), WASp (activates), HS1 (activates)
- MTORC1/2 or FRAP: level 1 if P38a = 1; otherwise 0
   inputs: MAPK14 (activates)
- MAP3K8: level 1 if Akt = 1; otherwise 0
   inputs: Akt1/2 (activates)
- Kinases: otherwise 0

This is Rodríguez-Jorge2019 - Boolean model of TCR signaling for CD4 + T cell activation (SBML model, repository sybila/biodivine-boolean-models).



CD4+ T cells recognize antigens through their T cell receptors (TCRs); however, additional signals involving costimulatory receptors, for example, CD28, are required for proper T cell activation. Alternative costimulatory receptors have been proposed, including members of the Toll-like receptor (TLR) family, such as TLR5 and TLR2. To understand the molecular mechanism underlying a potential costimulatory role for TLR5, we generated detailed molecular maps and logical models for the TCR and TLR5 signaling pathways and a merged model for cross-interactions between the two pathways. Furthermore, we validated the resulting model by analyzing how T cells responded to the activation of these pathways alone or in combination, in terms of the activation of the transcriptional regulators CREB, AP-1 (c-Jun), and NF-κB (p65). Our merged model accurately predicted the experimental results, showing that the activation of TLR5 can play a similar role to that of CD28 activation with respect to AP-1, CREB, and NF-κB activation, thereby providing insights regarding the cross-regulation of these pathways in CD4+ T cells. (part 3 of 3)